One subsystem of iS_1188, a genome-scale metabolic model of Shigella flexneri 2a str. 2457T: 1 reaction and 1 gene.

1. 3-oxoadipyl-CoA thiolase, EC 2.3.1.16, 2.3.1.174
   Coenzyme A + 3-Oxoadipyl-CoA => Acetyl-CoA + Succinyl-CoA  (cytosol)
   Genes: yqeF [S3052]

Subsystem: Benzoate degradation